Ouabain
Callinectes ornatus, Comparative Toxicogenomics Database, MeSH D010042

Effects on cell and tissue processes:
- Ouabain inhibits the reaction [lead nitrate results in increased cellular response to osmotic stress], in Gills, Cells, Cultured (PMID 22115908)
- [Ouabain inhibits the reaction [lead nitrate results in increased cellular response to osmotic stress]] which results in increased negative regulation of cell volume, in Gills, Cells, Cultured (PMID 22115908)
- Ouabain inhibits the reaction [lead nitrate results in increased negative regulation of cell volume], in Gills, Cells, Cultured (PMID 22115908)
- lead nitrate inhibits the reaction [Ouabain results in increased positive regulation of cell volume], in Gills, Cells, Cultured (PMID 22115908)
- Ouabain results in increased positive regulation of cell volume, in Gills, Cells, Cultured (PMID 22115908)
